# Enoxacin (USAN/INN)
KEGG drug D00310
Also called: Penetrex (TN)

Properties:
* Formula: C15H17FN4O3
* Exact mass: 320.1285
* Mol weight: 320.32

Efficacy:
* Antibacterial, Nucleic acid biosynthesis inhibitor

Targets:
* DNA gyrase

Interactions:
* CYP inhibition: CYP1A2

Class:
* Antibacterial
* DG01550  Quinolone
* DG01549  Fluoroquinolone
* Metabolizing enzyme inhibitor
* DG01634  CYP1A2 inhibitor

Classification:
* Anatomical Therapeutic Chemical (ATC) classification > J ANTIINFECTIVES FOR SYSTEMIC USE > J01 ANTIBACTERIALS FOR SYSTEMIC USE > J01M QUINOLONE ANTIBACTERIALS > J01MA Fluoroquinolones > J01MA04 Enoxacin
* Drug groups > Antibacterial > DG01550  Quinolone > DG01549  Fluoroquinolone > DG00619  Enoxacin
* Drug groups > Metabolizing enzyme inhibitor > DG01634  CYP1A2 inhibitor > DG00619  Enoxacin
* Antimicrobials > Antibacterials > Nucleic acid synthesis inhibitor > Fluoroquinolone
* Drug metabolizing enzymes and transporters [br08309.html] > Drug metabolizing enzymes

Comment:
* Same as: C06979
* ATC code: J01MA04
* Chemical structure group: DG00619

Cross-references:
* CAS: 74011-58-8
* PubChem: 7847376
* LigandBox: D00310
* NIKKAJI: J20.568K
